# Butylhydroxytoluene
KEGG compound C14693
Also called: BHT; 2,6-Di-t-butyl-4-methylphenol; 2,6-Di-tert-butyl-p-cresol; Butylated hydroxytoluene; 2,6-Bis(1,1-dimethylethyl)-4-methylphenol

Properties:
* Formula: C15H24O
* Exact mass: 220.1827
* Mol weight: 220.35

Comment:
* Same as: D02413

Cross-references:
* CAS: 128-37-0
* PubChem: 17395692
* ChEBI: 34247
* KNApSAcK: C00042069
* PDB-CCD: 3IM[PDBj]
* J-GLOBAL: J2.939D
